Organism: Methanoculleus marisnigri (strain ATCC 35101 / DSM 1498 / JR1)

Sub-pathway: dUMP from dCTP
Step 1 of 1: dCTP deaminase, dUMP-forming, gene dcd (Memar_0767), UniProt A3CTK0, EC 3.5.4.30
  dCTP + 2 H2O = dUMP + NH4(+) + diphosphate [RHEA:19205]
  Function: Bifunctional enzyme that catalyzes both the deamination of dCTP to dUTP and the hydrolysis of dUTP to dUMP without releasing the toxic dUTP intermediate.
  Evidence for the pathway: by sequence model

Pathway: dUMP biosynthesis (pyrimidine metabolism) in Methanoculleus marisnigri (strain ATCC 35101 / DSM 1498 / JR1).
